# Foxi1 (forkhead box I1)

Organism: Mus musculus
Source: TRRUST v2
Content: regulatory links found by sentence-based text mining and checked by hand

Targets, direction not stated (1):
- Slc4a9 (solute carrier family 4, sodium bicarbonate cotransporter, member 9): PMID 16159312
